Malonyl-CoA biosynthesis in Leuconostoc citreum (strain KM20)

Class: Lipid metabolism

Sub-pathway: malonyl-CoA from acetyl-CoA
Step 1 of 1: Acetyl-coenzyme A carboxylase carboxyl transferase subunit beta, gene accD (LCK_00310), UniProt B1MX91, EC 2.1.3.15
  N(6)-carboxybiotinyl-L-lysyl-[protein] + acetyl-CoA = N(6)-biotinyl-L-lysyl-[protein] + malonyl-CoA [RHEA:54728]
  Cofactors: Zn(2+)
  Location: Cytoplasm
  Function: Component of the acetyl coenzyme A carboxylase (ACC) complex. Biotin carboxylase (BC) catalyzes the carboxylation of biotin on its carrier protein (BCCP) and then the CO(2) group is transferred by the transcarboxylase to acetyl-CoA to form malonyl-CoA.
  Evidence for the pathway: by sequence model
